MNXR162816: Triacylglycerol acylhydrolase (20:5(5Z,8Z,11Z,14Z,17Z)/20:5(5Z,8Z,11Z,14Z,17Z)/18:3(6Z,9Z,12Z))

Reaction: 1,2-Diacyl-sn-glycerol(20:5(5Z,8Z,11Z,14Z,17Z)/20:5(5Z,8Z,11Z,14Z,17Z)) (MNXM1091561) + (6Z,9Z,12Z)-octadecatrienoate (MNXM3995) = Triacylglycerol (20:5(5Z,8Z,11Z,14Z,17Z)/20:5(5Z,8Z,11Z,14Z,17Z)/18:3(6Z,9Z,12Z)) (MNXM1094230) + H2O (WATER)
Not balanced or not checked.
Compounds:
- 1,2-Diacyl-sn-glycerol(20:5(5Z,8Z,11Z,14Z,17Z)/20:5(5Z,8Z,11Z,14Z,17Z)) (MNXM1091561; biggM:12dgr205n3)
- (6Z,9Z,12Z)-octadecatrienoate (MNXM3995; chebi:32391), C18H29O2, charge -1, SMILES CCCCC/C=C\C/C=C\C/C=C\CCCCC(=O)[O-]
- Triacylglycerol (20:5(5Z,8Z,11Z,14Z,17Z)/20:5(5Z,8Z,11Z,14Z,17Z)/18:3(6Z,9Z,12Z)) (MNXM1094230; biggM:tag205n3205n3183n6)
- H2O (WATER; mnx:WATER), H2O, charge 0, SMILES [H]O[H]

The same reaction in each source database:
- BiGG TAGAH_EPA_EPA_GLNA_c (Triacylglycerol acylhydrolase (20:5(5Z,8Z,11Z,14Z,17Z)/20:5(5Z,8Z,11Z,14Z,17Z)/18:3(6Z,9Z,12Z))): H+ + Gamma-linolenic acid + 1,2-Diacyl-sn-glycerol(20:5(5Z,8Z,11Z,14Z,17Z)/20:5(5Z,8Z,11Z,14Z,17Z)) = H2O H2O + Triacylglycerol (20:5(5Z,8Z,11Z,14Z,17Z)/20:5(5Z,8Z,11Z,14Z,17Z)/18:3(6Z,9Z,12Z))
